Increase, Preneoplastic foci (hepatocytes)
Key event 774, AOP-Wiki

Level of organisation: Cellular
Cell type: hepatocyte
Component: process preneoplasia (MP:0002009), object abnormal cell mass (MP:0003902), action increased
Upstream events: Increase, cell proliferation (hepatocytes); Increase, Regenerative cell proliferation (hepatocytes)
Downstream events: Increase, hepatocellular adenomas and carcinomas

Part of:
- Constitutive androstane receptor activation leading to hepatocellular adenomas and carcinomas in the mouse and the rat (AOP 107, as key event)
- Androgen receptor activation leading to hepatocellular adenomas and carcinomas (in mouse and rat) (AOP 117, as key event)
- Chronic cytotoxicity leading to hepatocellular adenomas and carcinomas (in mouse and rat) (AOP 118, as key event)